# p19-Cdk6 complex

Organism: Mus musculus
Source: CORUM
Purification: pull down
Reference: PMID 7739547

Subunits (2):
- Cdk6 (cyclin dependent kinase 6): Cyclin-dependent kinase 6
- Cdkn2d (cyclin dependent kinase inhibitor 2D): Cyclin-dependent kinase 4 inhibitor D

Functions: mitotic cell cycle; regulation of cell cycle; protein binding; negative regulation of protein kinase activity; kinase inhibitor activity
